Pathway: glycolysis
Organism: Methanococcus vannielii (strain ATCC 35089 / DSM 1224 / JCM 13029 / OCM 148 / SB)

Class: Carbohydrate degradation

Sub-pathway: pyruvate from D-glyceraldehyde 3-phosphate
Step 1 of 5: Glyceraldehyde-3-phosphate dehydrogenase, gene gap (Mevan_1336), UniProt A6URW1, EC 1.2.1.59
  D-glyceraldehyde 3-phosphate + phosphate + NADP(+) = (2R)-3-phospho-glyceroyl phosphate + NADPH + H(+) [RHEA:10296]
  D-glyceraldehyde 3-phosphate + phosphate + NAD(+) = (2R)-3-phospho-glyceroyl phosphate + NADH + H(+) [RHEA:10300]
  Location: Cytoplasm
  Evidence for the pathway: by sequence model
Step 3 of 5: 2,3-bisphosphoglycerate-independent phosphoglycerate mutase, gene apgM (Mevan_0750), UniProt A6UQ84, EC 5.4.2.12
  (2R)-2-phosphoglycerate = (2R)-3-phosphoglycerate [RHEA:15901]
  Evidence for the pathway: by sequence model
Step 3 of 5: 2,3-bisphosphoglycerate-dependent phosphoglycerate mutase, gene gpmA (Mevan_1390), UniProt A6US15, EC 5.4.2.11
  (2R)-2-phosphoglycerate = (2R)-3-phosphoglycerate [RHEA:15901]
  Function: Catalyzes the interconversion of 2-phosphoglycerate and 3-phosphoglycerate.
  Evidence for the pathway: by sequence model
Step 4 of 5: Enolase, gene eno (Mevan_1383), UniProt A6US08, EC 4.2.1.11
  (2R)-2-phosphoglycerate = phosphoenolpyruvate + H2O [RHEA:10164]
  Cofactors: Mg(2+)
  Location: Cytoplasm. Secreted. Cell surface
  Evidence for the pathway: by sequence model
